Chlorovirus homing endonuclease
KEGG ortholog K27557

Functional classification
  KEGG Orthology (KO) > Not Included in Pathway or Brite > Unclassified: genetic information processing > Viral proteins
